Compound: N-Methylornithine lipid
KEGG compound C21673

Properties:
- Formula: C10H16N2O5R2

Reactions:
- S-Adenosyl-L-methionine + Ornithine lipid <=> S-Adenosyl-L-homocysteine + N-Methylornithine lipid (R11798, EC 2.1.1.344)
- S-Adenosyl-L-methionine + N-Methylornithine lipid <=> S-Adenosyl-L-homocysteine + N,N-Dimethylornithine lipid (R11799, EC 2.1.1.344)

Comment:
- Generic compound in reaction hierarchy

Cross-references:
- PubChem: 350078250
